Type: synthetic organic

Targets:
- MC2 receptor [MC2R] (antagonist; pKB 9.5; human; PMID 38628803)
- MC2 receptor [Mc2r] (antagonist; pKB 9.6; rat; PMID 38628803)

Ligand: CRN04894